HIPK2 (homeodomain interacting protein kinase 2)
Homo sapiens, iPTMnet

Substrates (phosphorylation sites) (17):
- ATF1 (activating transcription factor 1): S198 (neXtProt); S198 (UniProt); PMID 20980392, 18669648
- CBX4 (chromobox 4): T497 (neXtProt); T497 (UniProt); PMID 17018294
- CDKN1B (cyclin dependent kinase inhibitor 1B): S10 (neXtProt); S10 (SIGNOR); PMID 21715331
- CREB1 (cAMP responsive element binding protein 1): S257 (SIGNOR); S257 (UniProt); PMID 20573984
- CTBP1 (C-terminal binding protein 1): S422 (neXtProt); S422 (SIGNOR); S422 (UniProt); PMID 14567915, 15708980
- CTNNB1 (catenin beta 1): S33 (neXtProt); S37 (neXtProt); S33 (UniProt); S37 (UniProt); PMID 20307497
- DAZAP2 (DAZ associated protein 2): S77 (UniProt); PMID 33591310
- HMGA1 (high mobility group AT-hook 1): S36 (neXtProt); T53 (neXtProt); T78 (neXtProt); S36 (SIGNOR); T53 (SIGNOR); S36 (UniProt); T53 (UniProt); T78 (UniProt); PMID 11593421, 17960875, 17081983, 17924679, 12653562
- MECP2 (methyl-CpG binding protein 2): S80 (neXtProt); PMID 19820693
- PAX6 (paired box 6): T281 (HPRD); T304 (HPRD); T373 (HPRD); T295 (HPRD); T317 (HPRD); T387 (HPRD); T281 (neXtProt); T304 (neXtProt); T373 (neXtProt); T281 (SIGNOR); T304 (SIGNOR); T373 (SIGNOR); PMID 16407227
- PDX1 (pancreatic and duodenal homeobox 1): S268 (neXtProt); S268 (UniProt); PMID 20637728
- PML (PML nuclear body scaffold): S36 (neXtProt); S38 (neXtProt); S8 (neXtProt); S38 (SIGNOR); S8 (SIGNOR); S36 (UniProt); S38 (UniProt); S8 (UniProt); PMID 19015637, 23186163
- RUNX1 (RUNX family transcription factor 1): S249 (HPRD); S276 (HPRD); S249 (neXtProt); S276 (neXtProt); S249 (UniProt); S276 (UniProt); T273 (UniProt); PMID 169175071, 16917507, 18695000
- SIAH2 (siah E3 ubiquitin protein ligase 2): S28 (neXtProt); S68 (neXtProt); T26 (neXtProt); PMID 19043406
- TP53 (tumor protein p53): S46 (HPRD); S46 (neXtProt); S46 (RLIMS-P); S46 (SIGNOR); S46 (UniProt); PMID 11780126, 11875057, 16212962, 11740489, 22011578, 17203463, 19828042, 17210684
- TP63 (tumor protein p63): T397 (neXtProt); PMID 21602882
- ZBTB4 (zinc finger and BTB domain containing 4): T795 (neXtProt); T797 (neXtProt); T983 (neXtProt); T795 (UniProt); T797 (UniProt); T983 (UniProt); PMID 19448668
